E2F1/DP1* (DP1*:E2F1_Lys_ace_Ser31_pho)
Signalling relations curated in SPIKE. Organism: Homo sapiens.
Generated from Curie s736. Matched to complex s713 DP1*:E2F1. Matched to complex s715 DP1*:E2F1_Lys_ace. Matched to complex s726 DP1*:E2F1_Lys_ace_Ser364_pho

Complex with members: E2F1, TFDP1
Upstream: CHEK2 activates (+) E2F1/DP1*. Protein stabilized by phosphorylation.PMID: 15838517PMID: 15140942 Generated from Curie catalysis re621_c_s377 and reaction () [Calzone 2008, PMID 18319725]
Upstream: HDAC1 activates (+) E2F1/DP1*. PMID: 10753885 Generated from Curie catalysis re292_c_s19 and reaction (re292) [Calzone 2008, PMID 18319725]
Upstream: ATR activates (+) E2F1/DP1*. Upon DNA damage, E2F is stabilized by ATM phosphorylation.PMID: 15838517PMID: 1514094214-3-3 tau mediates E2F1 stabilization. 14-3-3 tau interacts with ATM-phosphorylated E2F1 during DNA damage and inhibits E2F1 ubiquitination.14-3-3 tau is also required for expression and induction of E2F1 apoptotic targets, such as p73, Apaf-1, and caspases, during DNA damage.PMID: 15494392 Generated from Curie catalysis re622_c_s378 and reaction () [Calzone 2008, PMID 18319725] [Wang 2004, PMID 15494392] [Dimova 2005, PMID 15838517]
Upstream: KAT2B activates (+) E2F1/DP1*. Acetylation of E2F1 (or activators E2Fs) on 3 lysine residues by PCAF increases its DNA-binding activity, stabilizes the protein and stimulates its transactivation potentiel.PMID: 15126619Stabilisation of E2F1 by acetylation of Lys-117, Lys-120 and Lys-125 by PCAF and, to a lesser extent, p300 acetyltransferases.PMID: 15123636Acetylated lysines on E2F1 are conserved and acetylated on E2F2 and E2F3.Acetylation by p300/CBP.PMID: 10753885 Generated from Curie catalysis re64_c_s623 and reaction () [Calzone 2008, PMID 18319725] [Frolov 2004, PMID 15126619] [Marzio 2000, PMID 10753885]
Upstream: EP300 activates (+) E2F1/DP1*. Notes by CellDesigner

Acetylation of E2F1 (or activators E2Fs) on 3 lysine residues by PCAF increases its DNA-binding activity, stabilizes the protein and stimulates its transactivation potentiel.
PMID: 15126619
Stabilisation of E2F1 by acetylation of Lys-117, Lys-120 and Lys-125 by PCAF and, to a lesser extent, p300 acetyltransferases.
PMID: 15123636
Acetylated lysines on E2F1 are conserved and acetylated on E2F2 and E2F3.
Acetylation by p300/CBP.
PMID: 10753885
CDTYPE:STATE_TRANSITIONGenerated from Curie catalysis re64_c_s220 and reaction (re64) [Frolov 2004, PMID 15126619] [Calzone 2008, PMID 18319725] [Marzio 2000, PMID 10753885]
Upstream: CREBBP activates (+) E2F1/DP1*. Acetylation of E2F1 (or activators E2Fs) on 3 lysine residues by PCAF increases its DNA-binding activity, stabilizes the protein and stimulates its transactivation potentiel.PMID: 15126619Stabilisation of E2F1 by acetylation of Lys-117, Lys-120 and Lys-125 by PCAF and, to a lesser extent,p300 acetyltransferases.PMID: 15123636Acetylated lysines on E2F1 are conserved and acetylated on E2F2 and E2F3.Acetylation by p300/CBP.PMID: 10753885 Generated from Curie catalysis re64_c_s221 and reaction (re64) [Calzone 2008, PMID 18319725] [Marzio 2000, PMID 10753885] [Frolov 2004, PMID 15126619]